ent-kaur-16-en-19-oate,[reduced NADPH---hemoprotein reductase]:oxygen oxidoreductase (hydroxylating)
KEGG reaction R06295

Equation
ent-7alpha-Hydroxykaur-16-en-19-oic acid + [Reduced NADPH---hemoprotein reductase] + Oxygen <=> Gibberellin A12 aldehyde + [Oxidized NADPH---hemoprotein reductase] + 2 H2O

Compounds
* H2O (C00001, H2O)
* Oxygen (C00007, O2)
* [Reduced NADPH---hemoprotein reductase] (C03024)
* [Oxidized NADPH---hemoprotein reductase] (C03161)
* Gibberellin A12 aldehyde (C06093, C20H28O3)
* ent-7alpha-Hydroxykaur-16-en-19-oic acid (C11875, C20H30O3)

Substrate-product pairs
* Gibberellin A12 aldehyde / ent-7alpha-Hydroxykaur-16-en-19-oic acid (RC01622)

Pathways
* Diterpenoid biosynthesis (map00904)
* Metabolic pathways (map01100)
* Biosynthesis of secondary metabolites (map01110)

Modules
* Gibberellin A12 biosynthesis, plants, GAPP => GA12 (M00927)
* Gibberellin A1 biosynthesis, GGPP => GA1 (M00929)

Enzymes
* ent-kaurenoic acid monooxygenase (EC 1.14.14.107)

Orthologs
* ent-kaurenoic acid monooxygenase (KAO, CYP88A, K04123): Arabidopsis CYP88A3, KAO2
* cytochrome P450 monooxygenase 1 (P450I, CYP68A, K12917)

Comment
* the second step of three-step reaction (see R10067, R06294+R06295+R06297)

Cross-references
* RHEA: 22907
